Pathway figure: Estrogen and anti-estrogen signaling in glioblastoma
Paper: Astrocytoma: A Hormone-Sensitive Tumor?. Alex Hirtz, et al. Int J Mol Sci. 2020 Dec;21(23):9114. PMC7730176, F3
Possible Homo sapiens genes, matched automatically to the figure's text: TAM, MTOR, STAT3, TF

Caption: Estrogen and anti-estrogen signaling in glioblastoma. Glioblastoma cells are sensitive to exogenous 17β-estradiol (E2) and 2-methoxyestradiol (2-ME) and the anti-estrogen tamoxifen (TAM) exposure through ERβ1, 2, 5 and ERα36 receptors that trigger non-genomic signaling. Tamoxifen-induced ERα36-dependent pathway involves PI3K-Akt and mTOR signaling to enhance autophagy and resistance to anti-cancer therapy. In the presence of 17β-estradiol or 2-methoxyestradiol, ERβ1 and ERβ5 nuclear receptors stimulate mTOR, JAK/STAT, NF-kB or JNK signaling to impact cancer cell proliferation, migration/invasion, survival or resistance to chemotherapy or may directly modulate the expression of their target genes. ERβ2 isoform is expressed in most glioblastoma cell lines or patient tumor samples but the downstream signaling remains to be determined. Endogenous production of estrogens by aromatase may be stimulated by an enhanced expression of the enzyme through vitamin D (VD), mifepristone (RU486) or dexamethasone (DEX) exposure, leading to increased tumor cell proliferation whereas the administration of letrozole (LET), a competitive inhibitor of aromatase activity, results in tumor volume reduction.
